Reaction: Tauroursodeoxycholic acid 3-sulfate + adenosine 3',5'-bisphosphate = 3'-phosphoadenylyl sulfate + tauroursodeoxycholate
Not balanced or not checked.

The same reaction in each source database:
- BiGG: H+ + Adenosine 3',5'-bisphosphate + Tauroursodeoxycholic acid 3-sulfate = 3'-Phosphoadenylyl sulfate + Tauroursodeoxycholate

Names: Tauroursodeoxycholic acid sulfotransferase

Source identifiers: BiGG TUDCASULT
MetaNetX MNXR163124
